A KEGG ortholog group

## Pathways
* Plant hormone signal transduction (map04075)

## Functional classification
* KEGG Orthology (KO) > Brite Hierarchies > Protein families: genetic information processing > Ubiquitin system
* Ubiquitin system > Ubiquitin ligases (E3) > Multi subunit type E3 > Cul3 complex > Adoptor and target recognizing subunit (BTB)

The ortholog described above: regulatory protein NPR1
KEGG ortholog K14508
Symbol: NPR1

## Genes in model organisms
* Arabidopsis thaliana (thale cress): NPR1, BOP2, BOP1, NPR4, AT4G26120, NPR3
* Oryza sativa japonica (Japanese rice): NH2, NH4, NH1, NH3, NH5

## References
* Cao H et al. The Arabidopsis NPR1 gene that controls systemic acquired resistance encodes a novel protein containing ankyrin repeats. Cell 88:57-63 (1997) PMID:9019406
* Liu G et al. An Arabidopsis NPR1-like gene, NPR4, is required for disease resistance. Plant J 41:304-18 (2005) doi:10.1111/j.1365-313X.2004.02296.x
* Hepworth SR et al. BLADE-ON-PETIOLE-dependent signaling controls leaf and floral patterning in Arabidopsis. Plant Cell 17:1434-48 (2005) doi:10.1105/tpc.104.030536
* Mou Z et al. Inducers of plant systemic acquired resistance regulate NPR1 function through redox changes. Cell 113:935-44 (2003) doi:10.1016/S0092-8674(03)00429-X
